Transport systems of one family in the Transporter Classification Database (Pore-Forming Toxins (Proteins and Peptides)).

The Cyt1Aa δ endotoxinBacteriaCyt1Aa of Bacillus thuringiensis subsp. israelensis (P0A382)
Substrates: cation
Protein: cyt1Aa (P0A382) - Type-1Aa cytolytic delta-endotoxin - Bacillus thuringiensis subsp. israelensis - Cytoplasm
Structures: 2J2L, 3RON
PMIDs: 3025452, 3025453, 2845100, 4070003

The Cyt2Aa δ endotoxin of 259 aas. Cyt2Aa2 binds and aggregates on the lipid membrane leading to the formation of non-specific holes and disruption of the cell membrane (Tharad et al. 2016). The crystal structure is available (PDB 3RON).
Example: Cyt2Aa of Bacillus thuringensis (Q04470) [Bacteria]
Substrates: cation
Protein: cyt2Aa1 (Q04470) - Type-2Aa cytolytic delta-endotoxin - Bacillus thuringiensis subsp. kyushuensis - 2 TMS - Cytoplasm
Structures: 1CBY
PMIDs: 8429550, 8632451

Type 2Ba cytolytic δ-endotoxin of 263 aas, Cyt2Ba. Kills the larvae of dipteran insects by making pores in the epithelial cell membrane of the insect midgut. The x-ray structure has been solved (PDB 2RCI) (Cohen et al. 2008).
Example: Cry2Ba of Bacillus thuringiensis
Substrates: cation
Protein: cyt2Ba1 (Q45723) - Type-2Ba cytolytic delta-endotoxin - Bacillus thuringiensis subsp. israelensis
Structures: 2RCI

Uncharacterized toxin of 164 aas.
Example: Toxin of Clostridium kluyveri
Protein: A5N971 - Uncharacterized protein - Clostridium kluyveri (strain ATCC 8527 / DSM 555 / NCIMB 10680) - 1 TMS

The volvatoxin A2 precursorFungusVolvatoxin A2 precursor of Volvariella volvacea (Q6USC4)
Substrates: cation
Protein: Q6USC4 - Volvatoxin A2 - Volvariella volvacea - Cell membrane / Multi-pass membrane protein
Structures: 1PP0, 1PP6, 1VCY, 1VGF
PMIDs: 15451675

Delta endotoxin, CytB of 206 aas
Example: CytB of Gloeophyllum trabeum (Brown rot fungus)
Substrates: cation
Protein: S7Q7G4 - Delta-endotoxin CytB - Gloeophyllum trabeum (strain ATCC 11539 / FP-39264 / Madison 617) (Brown rot fungus)

Delta endotoxin CytB-like protein, ENDO, of 198 aas.
Example: CytB of Rhizoctonia solani
Substrates: cation
Protein: T1WIB6 - Delta endotoxin CytB-like protein - Rhizoctonia solani AG-3

Uncharacterized toxin of 178 aas
Example: Toxin of Fomitopsis pinicola (Brown rot fungus)
Protein: S8E3M3 - Uncharacterized protein - Fomitopsis pinicola (strain FP-58527) (Brown rot fungus)

The entry described above is The Cytolytic Delta Endotoxin (Cyt1/2) Family (TC 1.C.71).